Paper: PMC9214054
Pathway figure: Gentiopicroside targets PAQR3 to activate the PI3K/AKT signaling pathway and ameliorate disordered glucose and lipid metabolism
